Adenosine A2A receptor (A2AR) activation in mediating increased aortic stiffness elicited by high‐salt intake or aging
Adenosine A2A  Receptor Regulates microRNA‐181b Expression in Aorta: Therapeutic Implications for Large‐Artery Stiffness. Kei Akiyoshi, et al. J Am Heart Assoc. 2023 Jul 18;12(14):e028421. PMC10382090, F9

This schematic diagram illustrates key steps in the signaling pathway linking A2AR activation with increased aortic stiffness. According to this model, high‐salt intake or aging increases extracellular levels of adenosine which activate A2ARs on VSMCs. Stimulation of A2ARs triggers dissociation of trax from its C‐terminus enabling trax to bind to translin to form active translin/trax complexes. Enhancing translin/trax RNase activity triggers degradation of its substrate, pre‐miR‐181b, and prevents its conversion into mature microRNA‐181b by Dicer. Decreased silencing of mRNAs targeted by microRNA‐181b leads to increased extracellular levels of TGF‐β, which, in turn, drives aortic stiffening. miR indicates microRNA; pre‐miR, premature microRNA; and VSMCs, vascular smooth muscle cells.
